Pathway figure: Interface between addiction and stress: Reward versus anti-reward
Paper: Craving in Opioid Use Disorder: From Neurobiology to Clinical Practice. Johan Kakko, et al. Front Psychiatry. 2019;10:592. PMC6728888, F2

Caption: Interface between addiction and stress: Reward versus anti-reward. During acute drug use, the reward system becomes overactive and dopamine is upregulated, especially in the NAc, giving rise to positive reinforcing symptoms, such as drug-liking and euphoria. In the dependent state, the reward system becomes down-regulated and the anti-reward system becomes upregulated and CRF released from the hypothalamic neurons acts on the pituitary to release ACTH, which in turn results in the secretion of cortisol by the adrenal glands. The production of CRF is initially controlled by negative feedback of cortisol on the hippocampus and hypothalamus. However, this is eventually overcome by the production of extra-hypothalamic CRF from the amygdala in a feed-forward manner, which maintains the sympathetic nervous system stress response. This latter pathway produces a stress surfeit that contributes to the negative emotions associated with withdrawal and which goes unbuffered because of the hypodopaminergic tone in the mesolimbic pathway. ACTH, adrenocorticotropic hormone; BP, blood pressure; CRF, corticotropin-releasing factor; DA, dopamine; MFB, medial forebrain bundle; NA, noradrenaline; NAc, nucleus accumbens; PFC, prefrontal cortex; VTA, ventral tegmental area.
